Organism: Saccharolobus islandicus (strain M.14.25 / Kamchatka #1) (Sulfolobus islandicus)

Sub-pathway: UMP from uracil
Step 1 of 1: Uracil phosphoribosyltransferase, gene upp (M1425_1905), UniProt C3MY92, EC 2.4.2.9
  UMP + diphosphate = 5-phospho-alpha-D-ribose 1-diphosphate + uracil [RHEA:13017]
  Cofactors: Mg(2+)
  Regulation: Allosterically activated by GTP.
  Evidence for the pathway: by sequence model

Pathway: UMP biosynthesis via salvage pathway (pyrimidine metabolism) in Saccharolobus islandicus (strain M.14.25 / Kamchatka #1) (Sulfolobus islandicus).
